Crhr2 (MGI:MGI:894312)
GO-CAM causal activity model. Organism: Mus musculus.

Annotated activities:
- Crhr2 has corticotropin-releasing hormone receptor activity [direct assay: PMID 12032352, PMID 15514029]
- Crhr2 has hormone activity [direct assay: PMID 15514029]
- Crhr2 acts causally upstream of or within negative regulation of angiogenesis [mutant phenotype: PMID 12032352]
- Crhr2 acts causally upstream of or within G protein-coupled receptor signaling pathway [direct assay: PMID 15514029]
- C0K3M3 acts causally upstream of or within negative regulation of adenylate cyclase-activating G protein-coupled receptor signaling pathway [direct assay: PMID 19246489]
- Crhr2 acts causally upstream of or within positive regulation of adenylate cyclase-activating G protein-coupled receptor signaling pathway [direct assay: PMID 19246489]
- Crhr2 has protein binding [physical interaction: PMID 15514029]
- Crhr2 has protein binding; input Ucn2 [physical interaction: PMID 15514029]
Other statements:
- C0K3M3 (located in Golgi apparatus) [direct assay: PMID 19246489]
- C0K3M3 (located in endoplasmic reticulum) [direct assay: PMID 19246489]
- C0K3M3 (located in not cell surface) [direct assay: PMID 19246489]
- Crhr2 (located in cell surface) [direct assay: PMID 19246489]